Pathway figure: Induction and Evasion of Type-I Interferon Responses during Influenza A Virus Infection
Paper: Induction and Evasion of Type-I Interferon Responses during Influenza A Virus Infection. Raquel Muñoz-Moreno, et al. Cold Spring Harb Perspect Med. 2021 Oct;11(10):a038414. PMC8485741, F1
Possible Homo sapiens genes, matched automatically to the figure's text: TLR3, IRF3, IRF7, TLR7, TLR8, MYD88, TRIM25, MAVS, ISG15, MX1, STAT1, STAT2, IRF9, TYK2

Caption: Schematic diagram of the innate immune response signaling pathway and evasion strategies upon influenza A virus infection. Upon viral replication, 5′-triphosphate single-stranded RNA (ssRNA) and double-stranded RNA (dsRNA) products are recognized by host pathogen recognition receptors (PRRs), which include RIG-I. This leads to a conformational change in RIG-I and causes exposure of its CARD domains that are ubiquitinated by TRIM25. Then, RIG-I associates with MAVS at the mitochondrial membrane, starting a downstream signaling cascade that leads to IRF3, IRF7, and NF-κB transcription factor activation and expression of type-I IFN. Secreted IFN-α/β produced by influenza A virus (IAV)-infected cells bind to IFNAR receptors in the cell surface, leading to JAK1/TYK2 phosphorylation and followed by binding and phosphorylation of STAT1 and STAT2 that will form a complex with IRF9. This ISGF-3 complex will function as a transcription factor to activate and transcribe hundreds of genes, among them ISGs, with important roles in mediating the host antiviral response. Red boxes indicate specific sites at which IAV proteins interfere or block the host innate immune response. These mechanisms of evasion are more extensively explained in the text.
